ModelSEED biochemistry: EC 7.2.4

2 reactions.

H+ [inside] + Malonate [inside] + Na+ [inside] <=> CO2 [inside] + Acetate [inside] + Na+ [outside]
  unnamed reaction, rxn46442; EC 7.2.4.d; MetaCyc RXN-9774; Rhea 58820, 58821, 58822, 58823
Oxaloacetate [inside] + H+ [inside] + 2 Na+ [inside] <=> CO2 [inside] + Pyruvate [inside] + 2 Na+ [outside]
  unnamed reaction, rxn43341; EC 7.2.4.2; MetaCyc RXN-19736; Rhea 57724, 57725, 57726, 57727